MNXR199727: reaction in the MetaNetX namespace

Reaction: (9R,10S,11E,13R)-9(10)-epoxy-13-hydroxyoctadec-11-enoate + a [protein]-ultra-long-chain omega-hydroxyceramide-L-glutamine + NH4(+) = an epoxylated acylceramide + L-glutamine residue + H2O
Mass and charge balanced.

The same reaction in each source database:
- MetaCyc RXN-23034: an epoxylated acylceramide + a [protein]-L-glutamine + H2O => a [protein]-ultra-long-chain omega-hydroxyceramide-L-glutamine + (9R,10S,11E,13R)-9(10)-epoxy-13-hydroxyoctadec-11-enoate + ammonium
